Text mining of the figure suggests these Homo sapiens genes: GRB2, TBP, ELK1

Caption: Red and green symbols indicate proteins up- and down-regulation in granisetron treated mice, respectively. Orange and blue nodes indicate predictions of to be activated or inhibited in granisetron treated mice, respectively. The color intensity is proportional to the degree of fold change. Edges between the nodes are colored orange when leading to the activation of downstream proteins, blue when inhibiting downstream proteins. Yellow edges indicate that the states of downstream genes are inconsistent with the prediction based on previous findings.
Paper: Granisetron alleviates Alzheimer’s disease pathology in TgSwDI mice through calmodulin-dependent protein kinase II/cAMP-response element binding protein pathway. Sweilem B. Al Rihani, et al. J Alzheimers Dis. ;72(4):1097-1117. PMC7183768, Figure 8
Pathway figure: CREB signaling in neurons in response to granisetron treatment with the IPA molecule activity predictor
